MNXR145778: violaxanthin-neoxanthin isomerase (epoxide-opening)

Reaction: all-trans-neoxanthin = all-trans-violaxanthin
Mass and charge balanced.
Compounds:
- all-trans-neoxanthin (MNXM1371444; chebi:32446), C40H56O4, charge 0, SMILES C/C(C=C=C1C(C)(C)C[C@H](O)C[C@@]1(C)O)=C\C=C\C(C)=C\C=C\C=C(C)\C=C\C=C(C)\C=C\[C@@]12O[C@]1(C)C[C@@H](O)CC2(C)C
- all-trans-violaxanthin (MNXM738452; chebi:35288), C40H56O4, charge 0, SMILES CC(/C=C/C=C(C)/C=C/[C@@]12O[C@]1(C)C[C@@H](O)CC2(C)C)=C\C=C\C=C(C)\C=C\C=C(C)\C=C\[C@@]12O[C@]1(C)C[C@@H](O)CC2(C)C
EC numbers: 5.3.99.9 (neoxanthin synthase)

The same reaction in each source database:
- KEGG R06948 (violaxanthin-neoxanthin isomerase (epoxide-opening)): Violaxanthin <=> Neoxanthin
- MetaCyc RXN1F-155: violaxanthin <=> trans-neoxanthin
- Rhea 10128: all-trans-violaxanthin = all-trans-neoxanthin
- ModelSEED rxn04757 (violaxanthin-neoxanthin isomerase (epoxide-opening); R06948; neoxanthin synthase): Violaxanthin = Neoxanthin
- ModelSEED rxn26507 (NSY; RXN1F-155.c; neoxanthin synthase; violaxanthin-neoxanthin isomerase (epoxide-opening)): Violaxanthin = trans-neoxanthin
- ModelSEED rxn28805 (NSY; RXN1F-155.d; neoxanthin synthase; violaxanthin-neoxanthin isomerase (epoxide-opening)): Violaxanthin = trans-neoxanthin
- ModelSEED rxn34648 (neoxanthin synthase; R_NEOXANS; violaxanthin-neoxanthin isomerase (epoxide-opening)): Violaxanthin = Neoxanthin
